cytochrome aa3-type oxidase subunit III
KEGG ortholog K24008
Symbol: soxC

Pathways
Oxidative phosphorylation (map00190)
Metabolic pathways (map01100)

Cross-references
COG: COG1290
TC: 3.D.4.1

References
Gleissner M et al. The archaeal SoxABCD complex is a proton pump in Sulfolobus acidocaldarius. J Biol Chem 272:8417-26 (1997) PMID:9079667
Lubben M et al. An archaebacterial terminal oxidase combines core structures of two mitochondrial respiratory complexes. EMBO J 11:805-12 (1992) PMID:1372250
